DVU0118 regulon
Desulfovibrio vulgaris Hildenborough, RegPrecise 3

Regulator family: Fis
Regulator locus tag: DVU0118
Regulog: DVU0118 - Desulfovibrionales
Regulator type: Transcription factor
Size: 3 genes in 1 operons
Method: comparative genomics reconstruction; positions are relative to the first gene's start codon

Regulated operons:
- DVU0123-DVU0122-DVU0121. Site: ATGTTCCCTCAAAGGAACAT at -166 (score 6.3). Genes: DVU0123: membrane protein, putative; DVU0122: hypothetical protein; DVU0121: hypothetical protein.
